MNXR111218: reaction in the MetaNetX namespace

Reaction: UDP (MNXM1102130) + G13025 (MNXM13368) = G01941 (MNXM13373) + UDP-N-acetyl-D-galactosamine (MNXM730213)
Not balanced or not checked.
Compounds:
- UDP (MNXM1102130; keggG:G10619)
- G13025 (MNXM13368; keggG:G13025)
- G01941 (MNXM13373; keggG:G01941)
- UDP-N-acetyl-D-galactosamine (MNXM730213; keggG:G10611)
EC numbers: 2.4.1.-

The same reaction in each source database:
- KEGG R07616: UDP-N-acetyl-D-galactosamine + G01941 <=> UDP + G13025
